Alternate Carbon and Nitrogen source, Ectoine Metabolism in Pseudomonas putida KT2440
Subsystem of iJN1463, a genome-scale metabolic model of Pseudomonas putida KT2440. It holds 4 reactions and 6 genes.

1. Ectoine hydrolase
   L Ectoine + H2O -> N alpha AcetylL 2 4 diaminobutyrate  (cytosol)
   Genes: PP_4432

2. N acetyl diamonbutyric acid acylase
   N alpha AcetylL 2 4 diaminobutyrate + H2O -> L-2,4-Diaminobutanoate + Acetate + H+  (cytosol)
   Genes: PP_4423

3. DABA aminotransferase
   L-2,4-Diaminobutanoate + 2-Oxoglutarate + H+ <-> L-Aspartate 4-semialdehyde + L-Glutamate  (cytosol)
   Genes: PP_2800 or pvdH [PP_4223] or PP_4421

4. L aspartate semialdehyde dehydrogenase  NADP
   L-Aspartate 4-semialdehyde + H2O + NADP+ -> L-Aspartate + 2 H+ + NADPH  (cytosol)
   Genes: gabD-II [PP_4422]

Genes: gabD-II, PP_4432, PP_4423, PP_2800, pvdH, PP_4421